Equation: L-2-aminoadipate + 2-oxoglutarate = 2-oxoadipate + L-glutamate
Left side:
- L-2-aminoadipate [L-2-aminoadipate(1−)]: CHEBI:58672; formula C6H10NO4, charge -1; SMILES [NH3+][C@@H](CCCC(=O)[O-])C(=O)[O-]
- 2-oxoglutarate [2-oxoglutarate(2−)]: CHEBI:16810; formula C5H4O5, charge -2; SMILES O=C([O-])CCC(=O)C(=O)[O-]
Right side:
- 2-oxoadipate [2-oxoadipate(2−)]: CHEBI:57499; formula C6H6O5, charge -2; SMILES O=C([O-])CCCC(=O)C(=O)[O-]
- L-glutamate [L-glutamate(1−)]: CHEBI:29985; formula C5H8NO4, charge -1; SMILES [NH3+][C@@H](CCC(=O)[O-])C(=O)[O-]
Reaction SMILES (left to right): [NH3+][C@@H](CCCC(=O)[O-])C(=O)[O-].O=C([O-])CCC(=O)C(=O)[O-]>>O=C([O-])CCCC(=O)C(=O)[O-].[NH3+][C@@H](CCC(=O)[O-])C(=O)[O-]
Status: approved, chemically balanced.

Enzymes curated in Swiss-Prot (8 proteins, 8 organisms):
- Homo sapiens (Human): AADAT (Q8N5Z0; physiological direction left-to-right; experimental; PMID:12126930, PMID:18620547)
- Pseudomonas putida (strain ATCC 47054 / DSM 6125 / CFBP 8728 / NCIMB 11950 / KT2440): PP_4108 (Q88FI7; physiological direction left-to-right; experimental; PMID:31064836)
- Rattus norvegicus (Rat): Aadat (Q64602; physiological direction left-to-right; experimental; PMID:7493966)
- Saccharomyces cerevisiae (strain ATCC 204508 / S288c) (Baker's yeast): ARO8 (P53090; experimental; PMID:9491082)
- Thermus thermophilus (strain ATCC BAA-163 / DSM 7039 / HB27): lysN (Q72LL6; experimental; PMID:15256574)
- Bos taurus (Bovine): AADAT (Q5E9N4; by similarity)
- Mus musculus (Mouse): Aadat (Q9WVM8; by similarity)
- Rhizobium meliloti (strain 1021) (Ensifer meliloti) (Sinorhizobium meliloti): aatB (P58350; curator inference; PMID:29769716)

Literature: PMID:12126930, PMID:7493966

Enzyme classification: EC 2.6.1.39, 2-aminoadipate transaminase
Gene Ontology function: GO:0047536 L-2-aminoadipate:2-oxoglutarate transaminase activity
Cross-references: Reactome R-HSA-70952.6; Reactome R-HSA-508561.6; MetaCyc 2-AMINOADIPATE-AMINOTRANSFERASE-RXN; KEGG R01939
Rhea entry RHEA:12601.
